MNXR189030: Acetyl adenylate:CoA ligase (AMP-forming) Pyruvate metabolism

Reaction: acetyl-AMP + CoA = acetyl-CoA + H(+) + AMP
Mass and charge balanced.
Compounds:
- acetyl-AMP (MNXM1103443; chebi:142453), C12H15N5O8P, charge -1, SMILES CC(=O)OP(=O)([O-])OC[C@H]1O[C@@H](N2C=NC3=C2N=CN=C3N)[C@H](O)[C@@H]1O
- CoA (MNXM727276; chebi:57287), C21H32N7O16P3S, charge -4, SMILES CC(C)(COP(=O)([O-])OP(=O)([O-])OC[C@H]1O[C@@H](N2C=NC3=C2N=CN=C3N)[C@H](O)[C@@H]1OP(=O)([O-])[O-])[C@@H](O)C(=O)NCCC(=O)NCCS
- acetyl-CoA (MNXM1104266; chebi:57288), C23H34N7O17P3S, charge -4, SMILES CC(=O)SCCNC(=O)CCNC(=O)[C@H](O)C(C)(C)COP(=O)([O-])OP(=O)([O-])OC[C@H]1O[C@@H](N2C=NC3=C2N=CN=C3N)[C@H](O)[C@@H]1OP(=O)([O-])[O-]
- H(+) (MNXM1; mnx:PROTON), H, charge 1, SMILES [H+]
- AMP (MNXM728294; chebi:456215), C10H12N5O7P, charge -2, SMILES NC1=NC=NC2=C1N=CN2[C@@H]1O[C@H](COP(=O)([O-])[O-])[C@@H](O)[C@H]1O
EC numbers: 6.2.1.1 (acetate--CoA ligase)

The same reaction in each source database:
- BiGG r0068 (Acetyl adenylate:CoA ligase (AMP-forming) Pyruvate metabolism): Acetyl-CoA + AMP C10H12N5O7P + H+ = Coenzyme A + Acetyl adenylate
- KEGG R00236 (acetyl adenylate:CoA acetyltransferase): Acetyl adenylate + CoA <=> AMP + Acetyl-CoA
- ModelSEED rxn00176 (acetyl adenylate:CoA acetyltransferase; Acetyl adenylate:CoA ligase (AMP-forming); R00236; acetyl-CoA synthetase (acetate-CoA ligase), putative): CoA + Acetyl adenylate = AMP + Acetyl-CoA + H+
- ModelSEED rxn31208 (acetyl-CoA synthetase (acetate-CoA ligase), putative; Acetyl adenylate:CoA ligase (AMP-forming); R_R00236_m; acetyl adenylate:CoA acetyltransferase): CoA + Acetyl adenylate = AMP + Acetyl-CoA + H+
- ModelSEED rxn33484 (acetyl adenylate:CoA acetyltransferase; Acetyl adenylate:CoA ligase (AMP-forming); acetyl-CoA synthetase (acetate-CoA ligase), putative; rxn563_p): CoA + Acetyl adenylate = AMP + Acetyl-CoA + H+
- VMH r0068: Coenzyme A + Acetyl adenylate => h + Acetyl-CoA + AMP
